MNXR177239: RXN-8470.c

Reaction: a reduced two electron carrier + crocetin = crocetin dialdehyde + Acceptor + 2 H2O
Not balanced or not checked.
EC numbers: 1.2.99.3 (Transferred entry: 1.2.5.2)

The same reaction in each source database:
- ModelSEED rxn24944 (RXN-8470.c): 2 H2O + Crocetin dialdehyde + Acceptor = 4 H+ + Crocetin + Donor-H2
